A KEGG ortholog group

## Pathways
- Pertussis (map05133)

## Modules
- Pertussis pathogenicity signature, pertussis toxin (M00574)

## Functional classification
- KEGG Orthology (KO) > Brite Hierarchies > Protein families: signaling and cellular processes > Transporters
- KEGG Orthology (KO) > Brite Hierarchies > Protein families: signaling and cellular processes > Bacterial toxins
- Transporters > Other transporters > Pores ion channels
- Bacterial toxins > Type III toxins: Intracellular toxins > ADP-ribosyltransferase > Pertussis toxin (PT)

The ortholog described above: pertussis toxin subunit 5
KEGG ortholog K11027
Symbol: ptxE

## Cross-references
- TC: 1.C.72.1

## References
- Shrivastava R and Miller JF. Virulence factor secretion and translocation by Bordetella species. Curr Opin Microbiol 12:88-93 (2009) doi:10.1016/j.mib.2009.01.001
